MNXR192439: RXN0-745.c

Reaction: Oxidized-flavodoxins + dATP + H2O = Reduced-flavodoxins + ATP
Not balanced or not checked.
Compounds:
- Oxidized-flavodoxins (MNXM1105930; seedM:cpd27758)
- dATP (MNXM286; chebi:61404), C10H12N5O12P3, charge -4, SMILES NC1=NC=NC2=C1N=CN2[C@H]1C[C@H](O)[C@@H](COP(=O)([O-])OP(=O)([O-])OP(=O)([O-])[O-])O1
- H2O (WATER; mnx:WATER), H2O, charge 0, SMILES [H]O[H]
- Reduced-flavodoxins (MNXM1107626; seedM:cpd28083)
- ATP (MNXM3; chebi:30616), C10H12N5O13P3, charge -4, SMILES NC1=NC=NC2=C1N=CN2[C@@H]1O[C@H](COP(=O)([O-])OP(=O)([O-])OP(=O)([O-])[O-])[C@@H](O)[C@H]1O

The same reaction in each source database:
- ModelSEED rxn26473 (RXN0-745.c): ATP + 2 H+ + Reduced-flavodoxins = H2O + dATP + Oxidized-flavodoxins
